Organism: Bos taurus
Type: enzyme
General function: Carbohydrate transport and metabolism

Associated metabolites:
D-Glyceraldehyde 3-phosphate; Glyceric acid 1,3-biphosphate; NADH

Protein: Glyceraldehyde 3-phosphate dehydrogenase (gene GAPDL17, UniProt Q9XSN4, BMDBP00692)